EC 4.1.3.1: isocitrate lyase (BRENDA) (part 4 of 6)
Reaction: isocitrate = succinate + glyoxylate

Sriram, D.; Yogeeswari, P.; Senthilkumar, P.; Dewakar, S.; Rohit, N.; Debjani, B.; Bhat, P.; Veugopal, B.; Pavan, V.V.; Thimmappa, H.M. Novel phthalazinyl derivatives: synthesis, antimycobacterial activities, and inhibition of Mycobacterium tuberculosis isocitrate lyase enzyme (2009), Med. Chem., 5, 422-433.
Organisms: Mycobacterium tuberculosis
Inhibitors (-): some 2-[3-(4-bromo-2-fluorobenzyl)-4-oxo-3,4-dihydro-1-phthalazinyl]acetic acid hydrazones show 45-61% inhibition at 10 mM; N'1-[(4-nitrophenyl)methylene]-2-[3-(4-bromo-2-fluorobenzyl)-4-oxo-1,2,3,4-tetrahydro-1-phthalazinyl]ethanohydrazide (is the most active compound)
Names used: ICL; isocitrate lyase

Meijer, S.; Otero, J.; Olivares, R.; Andersen, M.R.; Olsson, L.; Nielsen, J. Overexpression of isocitrate lyase-glyoxylate bypass influence on metabolism in Aspergillus niger (2009), Metab. Eng., 11, 107-116.
Organisms: Aspergillus niger, Aspergillus niger N402
Substrates and products: isocitrate -> succinate + glyoxylate [Aspergillus niger, Aspergillus niger N402]
Function: metabolism (ICL overexpression and malonate addition has a significant impact on metabolism and on organic acid production profiles. Increased ICL expression does not result in an increased glyoxylate bypass flux, there is a global response with respect to gene expression, leading to an increased flux through the oxidative part of the TCA cycle. Instead of an increased production of succinate and malate, a major increase in fumarate production is observed. In the strain with overexpression of ICL the organic acid production shifts from fumarate towards malate production when malonate is added to the cultivation medium) [Aspergillus niger]
Cloning: into vector pCR2.1-AfpyrG and overexpressed in the pyrA-strain AB4.1 [Aspergillus niger]
Names used: ICL [Aspergillus niger]; isocitrate lyase [Aspergillus niger]

Dunn, M.F.; Ramirez-Trujillo, J.A.; Hernandez-Lucas, I. Major roles of isocitrate lyase and malate synthase in bacterial and fungal pathogenesis (2009), Microbiology, 155, 3166-3175.
Organisms: Aspergillus fumigatus, Aspergillus nidulans, Brucella suis, Candida albicans, Colletotrichum lagenaria, Cryptococcus neoformans, Escherichia coli, Leptosphaeria maculans, Mycobacterium avium, Mycobacterium tuberculosis, Paracoccidioides brasiliensis, Pseudomonas aeruginosa, Pyricularia grisea, Rhizobium tropici, Rhodococcus equi, Salmonella enterica subsp. enterica serovar Typhimurium, Sinorhizobium meliloti, Talaromyces marneffei, Yersinia enterocolitica, Yersinia pestis, Yersinia pseudotuberculosis
Substrates and products: isocitrate -> succinate + glyoxylate [Pseudomonas aeruginosa]; Lys-193, Cys-195, His-197 and His-356 are catalytic, active-site residues, while His-184 is involved in the assembly of the tetrameric enzyme [Escherichia coli]
Activators (+): high enzymic activity of ICL in strains isolated from diabetic patients suffering from vulvovaginal candidiasis. Specific activation of ICL1 when the pathogen is exposed to neutrophils or macrophages [Candida albicans]; ICL activity increases in pellicles in synthetic media as a consequence of fatty acid degradation as well as under microaerophilic growth conditions [Mycobacterium tuberculosis]
Inhibitors (-): natural glyoxylate cycle inhibitors such 5-hydroxyindole-type alkaloids are potent inhibitors [Candida albicans]; extracts of Illicium verum and Zingiber officinale inhibit ICL [Mycobacterium tuberculosis]; halisulfates from the tropical sponge Hippospongia sp. are able to inhibit ICL activity, appressorium formation and C2 utilization [Pyricularia grisea]
Function: malfunction (a mutant deleted of the ICL gene (acuD) is fully virulent in a murine model) [Aspergillus fumigatus]; malfunction (an ICL-deficient mutant is unable to utilize acetate, ethanol, citrate, glycerol, oleate, lactate, pyruvate, peptone, glutamate or alanine for growth, unlike the parental strain. ICL-deficient mutant is unable to utilize nonfermentable carbon sources and has reduced virulence in mice) [Candida albicans]; malfunction (an ICL1 mutant shows the same number of subarachnoidal yeast cells as the wild-type after 10 days in immunosuppressed rabbits. In an inhalation model of murine cryptococcosis, no differences in survival between an ICL1 mutant and the wild-type) [Cryptococcus neoformans]; malfunction (deletion of the ICL1 gene causes a reduction in appressorium formation, conidiogenesis and cuticle penetration, and an overall decrease in damage to leaves of rice and barley) [Pyricularia grisea]; malfunction (ICL (aceA) mutant displays reduced virulence on alfalfa seedlings and a reduction in histopathology in rat lungs) [Pseudomonas aeruginosa]; malfunction (ICL1 mutant fails to grow on acetate or fatty acids, but is able to germinate and develop appressoria and is capable of degrading lipid bodies as well as the wild-type strain. Conidia from the ICL1-deficient mutant inoculated onto cucumber leaves and cotyledons form a reduced number of lesions on leaves, and especially on cotyledons, but nevertheless remain pathogenic. In invasive experiments such as the inoculation of conidia into wound sites, no defect is observed in the ICL1 mutant, while in penetration assays on cucumber cotyledons the mutant is unable to develop penetrating hyphae) [Colletotrichum lagenaria]; malfunction (mutations in the sole ICL gene (aceA) prevent growth on acetate but do not affect pathogenesis in a mouse model) [Yersinia pestis]; malfunction (population of an ICL-deficient strain increases in macrophages after 12 h but then decline significantly) [Rhodococcus equi]; malfunction (single ICL mutations have no dramatic effect on the growth. ICL mutant has a reduced ability to sustain the infection. An ICL/AceA double mutant is unable to grow on carbon source. The double mutant inoculated into mice is eliminated from lungs and spleen and is unable to induce splenomegaly or alterations in lungs) [Mycobacterium tuberculosis]; physiological function (ICL is essential for full virulence in the organism) [Pyricularia grisea]; physiological function (ICL is essential for long-term survival and proliferation in macrophages) [Rhodococcus equi]; physiological function (ICL is required for persistence during chronic infection, but not for acute lethal infection in mice) [Salmonella enterica subsp. enterica serovar Typhimurium]; physiological function (ICL1 contributes to virulence but is not essential for systemic infection. Role for the beta-oxidation pathway in virulence) [Candida albicans]; physiological function (important role for ICL in fungal virulence on plants. The ICL1 gene is expressed during its infection of Brassica napus cotyledons and inactivation of this locus causes low germination rates of pycnidiospores, reducing the pathogenicity of the fungus on cotyledons as well as limiting its hyphal growth on canola) [Leptosphaeria maculans]; physiological function (lack of correlation between ICL gene expression and biological function) [Cryptococcus neoformans]; physiological function (the glyoxylate cycle mediated by ICL is unnecessary for virulence) [Brucella suis]; physiological function (the organism constitutively produces ICL) [Yersinia pestis]; physiological function (two functional ICLs) [Mycobacterium avium]; physiological function (two functional ICLs. ICL has a pivotal role in bacterial persistence in the host. ICL activity is essential for survival in the host. ICL and to a lesser extent AceA are required for the growth on propionate and on odd-chain fatty acids as a carbon source. The organism possesses dual ICL/MICL activity and can support growth on acetate and propionate) [Mycobacterium tuberculosis]
Expression: down-regulated (in bloodstream infection, ICL is downregulated in the initial stages of infection (10 min)) [Candida albicans]; up-regulated (during infection, significant ICL gene expression in conidia, appressoria, mycelia and hyphae) [Pyricularia grisea]; up-regulated (expressed in macrophages) [Talaromyces marneffei]; up-regulated (ICL in a rabbit meningitis model is upregulated after 7 days in the subarachnoid space) [Cryptococcus neoformans]; up-regulated (increased aceA (icl) mRNA expression in response to human macrophages. ICL mRNA levels markedly increase in lungs of mice and in human lung granulomas, as well as in the lymphocyte region of necrotic granulomas) [Mycobacterium tuberculosis]; up-regulated (induced during growth on acetate but not on xylose) [Yersinia pseudotuberculosis, Yersinia enterocolitica]; up-regulated (is induced in Candida albicans exposed to human neutrophils. In bloodstream infection, ICL is upregulated beginning about 20 min after infection and reaches a 20fold increase after 60 min. ICL expression is detected during growth on Casamino acids, glutamate or peptone, and under starvation conditions) [Candida albicans]; up-regulated (transcript level of the ICL gene increases following phagocytosis by murine macrophages. After macrophage internalization of conidia the ICL-encoding gene (acuD) is highly expressed) [Paracoccidioides brasiliensis]
Localisation: peroxisome [Colletotrichum lagenaria]
Source tissue: appressorium [Pyricularia grisea, Colletotrichum lagenaria]; conidium [Pyricularia grisea, Colletotrichum lagenaria, Aspergillus fumigatus]; hypha [Pyricularia grisea, Colletotrichum lagenaria, Aspergillus fumigatus]; mycelium [Pyricularia grisea]
Subunits: tetramer [Escherichia coli]
Molecular weight: 50000 Da [Mycobacterium tuberculosis]
Application: constitutive enzymic activity can be used to identify Yersinia pestis in humans, animals, water, soil and food [Yersinia pestis]
Names used: AceA [Pseudomonas aeruginosa, Mycobacterium avium, Mycobacterium tuberculosis, Yersinia pestis]; acuD [Aspergillus fumigatus, Paracoccidioides brasiliensis]; ICL [Salmonella enterica subsp. enterica serovar Typhimurium, Sinorhizobium meliloti, Escherichia coli, Aspergillus nidulans, Pseudomonas aeruginosa, Mycobacterium avium, Yersinia pseudotuberculosis, Yersinia pestis, Rhodococcus equi, Aspergillus fumigatus, Yersinia enterocolitica, Rhizobium tropici, Paracoccidioides brasiliensis, Brucella suis, Talaromyces marneffei]; ICL1 [Mycobacterium tuberculosis, Candida albicans, Cryptococcus neoformans, Pyricularia grisea, Colletotrichum lagenaria, Leptosphaeria maculans]; ICL2 [Mycobacterium tuberculosis]; isocitrate lyase [Salmonella enterica subsp. enterica serovar Typhimurium, Sinorhizobium meliloti, Escherichia coli, Aspergillus nidulans, Pseudomonas aeruginosa, Mycobacterium avium, Mycobacterium tuberculosis, Candida albicans, Yersinia pseudotuberculosis, Yersinia pestis, Cryptococcus neoformans, Rhodococcus equi, Pyricularia grisea, Colletotrichum lagenaria, Aspergillus fumigatus, Leptosphaeria maculans, Yersinia enterocolitica, Rhizobium tropici, Paracoccidioides brasiliensis, Brucella suis, Talaromyces marneffei]

Gengenbacher, M.; Rao, S.P.; Pethe, K.; Dick, T. Nutrient-starved, non-replicating Mycobacterium tuberculosis requires respiration, ATP synthase and isocitrate lyase for maintenance of ATP homeostasis and viability (2010), Microbiology, 156, 81-87.
Organisms: Mycobacterium tuberculosis, Mycobacterium tuberculosis H37Rv
Protein: icl (P9WKK7) [Mycobacterium tuberculosis, Mycobacterium tuberculosis H37Rv]
Function: malfunction (nutrient-starved bacilli lacking the glyoxylate shunt enzyme isocitrate lyase fail to reduce their intracellular ATP level and die, thus establishing a link between ATP control and intermediary metabolism. ICL loss-of-function mutant dies in the Loebel model. Viability is fully restored when the mutant strain is complemented with a wild-type copy of ICL) [Mycobacterium tuberculosis]; physiological function (ICL gene is required for non-growing survival in the Loebel model (nutrient deprivation in oxygen-rich medium)) [Mycobacterium tuberculosis]
Cloning: ICL loss-of-function mutant strain DELTAicl complemented with the functional ICL gene using the integrative vector pMV306 [Mycobacterium tuberculosis]
Names used: ICL [Mycobacterium tuberculosis]; isocitrate lyase [Mycobacterium tuberculosis]

Eprintsev, A.; Dyachenko, E.; Lykova, T.; Kuen, C.; Popov, V. Preparation and properties of isocitrate lyase isoforms from the cotyledons of Glycine max L (2010), Appl. Biochem. Microbiol., 46, 93-98.
Organisms: Glycine max
Substrates and products: isocitrate -> glyoxylate + succinate
KM: 0.016 mM for isocitrate (pH 7.5, 25°C); 0.05 mM for isocitrate (pH 7.5, 25°C)
Specific activity: 5.28 µmol/min/mg (pH 7.5, 25°C); 5.81 µmol/min/mg (pH 7.5, 25°C)
Localisation: glyoxysome
Source tissue: cotyledon
Subunits: homotetramer (4 * 66000, SDS-PAGE, gel filtration)
Molecular weight: 66000 Da (4 * 66000, SDS-PAGE, gel filtration); 246000 Da (gel filtration); 272000 Da (gel filtration)
pH optimum: 6.5; 8
Storage: -20°C, Tris-HCl-buffer, pH 7.5, 50% loss of activity after 3 days, 100% loss of activity after 6 days; -70°C, Tris-HCl-buffer, pH 7.5, 5% loss of activity after 1 day, 10% loss of activity for each following day; -70°C, Tris-HCl-buffer, pH 7.5, 80% activity by the tenth day of storage in the presence of 5 mM Mg2+ and 25% of activity when 5 mM Mn2+ are used for stabilization, the following storage conditions are optimal: low temperature (-70°C), 25% glycerol in the medium and the presence of 5 mM MgCl2; -70°C, Tris-HCl-buffer, pH 7.5, 85% activity by the tenth day of storage in the presence of 5 mM Mn2+ and 30% of activity when 5 mM Mg2+ are used for stabilization, the following storage conditions are optimal: low temperature (-70°C), 25% glycerol in the medium and the presence of 5 mM MnCl2; room temperature, Tris-HCl-buffer, pH 7.5, 80% loss of activity in 24 hours; storage in glycerol-containing medium (25% glycerol) results in a 30% higher activity than storage in the absence of glycerol
Purification: ammonium sulfate frationation, gel filtration, ion exchange chromatography (DEAE-cellulose)
Names used: isocitrate lyase 1 (relative electrophoretic mobility Rf 0.28); isocitrate lyase 2 (relative electrophoretic mobility Rf 0.44)

Oh, K.B.; Jeon, H.B.; Han, Y.R.; Lee, Y.J.; Park, J.; Lee, S.H.; Yang, D.; Kwon, M.; Shin, J.; Lee, H.S. Bromophenols as Candida albicans isocitrate lyase inhibitors (2010), Bioorg. Med. Chem. Lett., 20, 6644-6648.
Organisms: Candida albicans, Candida albicans ATCC 10231
Inhibitors (-): (2-bromo-4,5-dihydroxybenzyl)(2,3-dibromo-4,5-dihydroxybenzyl) ether [Candida albicans]; (2-bromo-4,5-dihydroxyphenyl)(3,4-dihydroxyphenyl) ether [Candida albicans]; (3-bromo-4,5-dihydroxyphenyl)(2,3-dibromo-4,5-dihydroxyphenyl)methanone [Candida albicans]; 2,2',3-tribromo-4,4',5,5'-tetrahydroxybibenzyl [Candida albicans]; 2,2'-dibromo-4,4',5,5'-tetrahydroxybibenzyl [Candida albicans]; 3-nitropropionate [Candida albicans]; 4,4'-(oxydimethanediyl)bis(5,6-dibromobenzene-1,2-diol) [Candida albicans]; 4,4'-ethane-1,2-diyldibenzene-1,2-diol [Candida albicans]; 4,4'-methanediylbis(5,6-dibromobenzene-1,2-diol) [Candida albicans]; 4,4'-methanediylbis(5-bromobenzene-1,2-diol) [Candida albicans]; bis(2,3-dibromo-4,5-dihydroxyphenyl) ether [Candida albicans]; bis(2-bromo-4,5-dihydroxyphenyl) ether [Candida albicans]; bis(3,4-dihydroxyphenyl)methanone [Candida albicans]; bis(3-bromo-4,5-dihydroxyphenyl)methanone [Candida albicans]
IC50: 0.00265 mM for (3-bromo-4,5-dihydroxyphenyl)(2,3-dibromo-4,5-dihydroxyphenyl)methanone (pH not specified in the publication, temperature not specified in the publication) [Candida albicans]; 0.00889 mM for bis(3-bromo-4,5-dihydroxyphenyl)methanone (pH not specified in the publication, temperature not specified in the publication) [Candida albicans]; 0.01163 mM for bis(2,3-dibromo-4,5-dihydroxyphenyl) ether (pH not specified in the publication, temperature not specified in the publication) [Candida albicans]; 0.01477 mM for 2,2',3-tribromo-4,4',5,5'-tetrahydroxybibenzyl (pH not specified in the publication, temperature not specified in the publication) [Candida albicans]; 0.01561 mM for (2-bromo-4,5-dihydroxybenzyl)(2,3-dibromo-4,5-dihydroxybenzyl) ether (pH not specified in the publication, temperature not specified in the publication) [Candida albicans]; 0.01844 mM for 4,4'-methanediylbis(5,6-dibromobenzene-1,2-diol) (pH not specified in the publication, temperature not specified in the publication) [Candida albicans]; 0.02121 mM for 2,2'-dibromo-4,4',5,5'-tetrahydroxybibenzyl (pH not specified in the publication, temperature not specified in the publication) [Candida albicans]; 0.02258 mM for bis(3,4-dihydroxyphenyl)methanone (pH not specified in the publication, temperature not specified in the publication) [Candida albicans]; 0.02806 mM for 4,4'-(oxydimethanediyl)bis(5,6-dibromobenzene-1,2-diol) (pH not specified in the publication, temperature not specified in the publication) [Candida albicans]; 0.03088 mM for bis(2-bromo-4,5-dihydroxyphenyl) ether (pH not specified in the publication, temperature not specified in the publication) [Candida albicans]; 0.04615 mM for 4,4'-methanediylbis(5-bromobenzene-1,2-diol) (pH not specified in the publication, temperature not specified in the publication) [Candida albicans]; 0.0507 mM for 3-nitropropionate (pH not specified in the publication, temperature not specified in the publication) [Candida albicans]; 0.05847 mM for 4,4'-ethane-1,2-diyldibenzene-1,2-diol (pH not specified in the publication, temperature not specified in the publication) [Candida albicans]; 0.06819 mM for (2-bromo-4,5-dihydroxyphenyl)(3,4-dihydroxyphenyl) ether (pH not specified in the publication, temperature not specified in the publication) [Candida albicans]
Names used: isocitrate lyase [Candida albicans]

Lee, Y.J.; Han, Y.R.; Park, W.; Nam, S.H.; Oh, K.B.; Lee, H.S. Synthetic analogs of indole-containing natural products as inhibitors of sortase A and isocitrate lyase (2010), Bioorg. Med. Chem. Lett., 20, 6882-6885.
Organisms: Candida albicans
Inhibitors (-): 1,2-bis(5-hydroxy-1H-indol-3-yl)ethane-1,2-dione; 1-(2-aminoethyl)-1H-indol-6-ol; 1-(3-methoxyphenyl)-2,3,4,9-tetrahydro-1H-b-carboline; 1-(4-methoxyphenyl)-2,3,4,9-tetrahydro-1H-b-carboline; 1-(naphthalen-2-yl)-2,3,4,9-tetrahydro-1H-b-carboline; 2-hydroxy-1-(5-hydroxy-1H-indol-3-yl)ethanone; 3-nitropropionate; 5-hydroxy-1H-indole-3-carbaldehyde; 6-hydroxy-4,9-dihydro-3H-beta-carboline-1-carboxylic acid
IC50: 0.051 mM for 3-nitropropionate (pH not specified in the publication, temperature not specified in the publication); 0.075 mM for 1-(3-methoxyphenyl)-2,3,4,9-tetrahydro-1H-b-carboline (pH not specified in the publication, temperature not specified in the publication); 0.089 mM for 1,2-bis(5-hydroxy-1H-indol-3-yl)ethane-1,2-dione (pH not specified in the publication, temperature not specified in the publication); 0.137 mM for 1-(naphthalen-2-yl)-2,3,4,9-tetrahydro-1H-b-carboline (pH not specified in the publication, temperature not specified in the publication); 0.18 mM for 1-(4-methoxyphenyl)-2,3,4,9-tetrahydro-1H-b-carboline (pH not specified in the publication, temperature not specified in the publication); 0.247 mM for 5-hydroxy-1H-indole-3-carbaldehyde (pH not specified in the publication, temperature not specified in the publication); 0.301 mM for 1-(2-aminoethyl)-1H-indol-6-ol (pH not specified in the publication, temperature not specified in the publication); 0.318 mM for 2-hydroxy-1-(5-hydroxy-1H-indol-3-yl)ethanone (pH not specified in the publication, temperature not specified in the publication); 0.38 mM for 6-hydroxy-4,9-dihydro-3H-beta-carboline-1-carboxylic acid (pH not specified in the publication, temperature not specified in the publication)
Names used: isocitrate lyase

Chung, S.C.; Jang, K.H.; Park, J.; Ahn, C.H.; Shin, J.; Oh, K.B. Sargachromanols as inhibitors of Na+/K+ ATPase and isocitrate lyase (2011), Bioorg. Med. Chem. Lett., 21, 1958-1961.
Organisms: Candida albicans, Candida albicans ATCC 10231
Inhibitors (-): (2E,6E)-9-[(2R)-6-hydroxy-2,8-dimethyl-3,4-dihydro-2H-chromen-2-yl]-2,6-dimethylnona-2,6-dienal [Candida albicans]; (2E,7E)-10-[(2R)-6-hydroxy-2,8-dimethyl-3,4-dihydro-2H-chromen-2-yl]-3,7-dimethyl-2-(2-methylprop-1-en-1-yl)deca-2,7-dienal [Candida albicans]; (2R)-2-[(3E,7E)-9-(hydroxymethyl)-4,8,11-trimethyldodeca-3,7,10-trien-1-yl]-2,8-dimethyl-3,4-dihydro-2H-chromen-6-ol [Candida albicans]; (4R,5R)-4-[(2E)-5-[(2R)-6-hydroxy-2,8-dimethyl-3,4-dihydro-2H-chromen-2-yl]-2-methylpent-2-en-1-yl]-2-methyl-5-(2-methylprop-1-en-1-yl)cyclopent-2-en-1-one [Candida albicans]; 3-nitropropionate [Candida albicans]
IC50: 0.0348 mM for 3-nitropropionate (pH 7.0, 37°C) [Candida albicans]; 0.1184 mM for (2R)-2-[(3E,7E)-9-(hydroxymethyl)-4,8,11-trimethyldodeca-3,7,10-trien-1-yl]-2,8-dimethyl-3,4-dihydro-2H-chromen-6-ol (pH 7.0, 37°C) [Candida albicans]; 0.141 mM for (4R,5R)-4-[(2E)-5-[(2R)-6-hydroxy-2,8-dimethyl-3,4-dihydro-2H-chromen-2-yl]-2-methylpent-2-en-1-yl]-2-methyl-5-(2-methylprop-1-en-1-yl)cyclopent-2-en-1-one (pH 7.0, 37°C) [Candida albicans]; 0.1729 mM for (2E,7E)-10-[(2R)-6-hydroxy-2,8-dimethyl-3,4-dihydro-2H-chromen-2-yl]-3,7-dimethyl-2-(2-methylprop-1-en-1-yl)deca-2,7-dienal (pH 7.0, 37°C) [Candida albicans]; 0.185 mM for (2E,6E)-9-[(2R)-6-hydroxy-2,8-dimethyl-3,4-dihydro-2H-chromen-2-yl]-2,6-dimethylnona-2,6-dienal (pH 7.0, 37°C) [Candida albicans]
Names used: isocitrate lyase [Candida albicans]

Sriram, D.; Yogeeswari, P.; Methuku, S.; Vyas, D.R.; Senthilkumar, P.; Alvala, M.; Jeankumar, V.U. Synthesis of various 3-nitropropionamides as Mycobacterium tuberculosis isocitrate lyase inhibitor (2011), Bioorg. Med. Chem. Lett., 21, 5149-5154.
Organisms: Mycobacterium tuberculosis
Inhibitors (-): 1-(4-ethylpiperazin-1-yl)-3-nitropropan-1-one; 1-cyclopropyl-6-fluoro-7-[4-(3-nitropropanoyl)piperazin-1-yl]-4-oxo-1,4-dihydroquinoline-3-carboxylic acid; 1-cyclopropyl-7-(3,5-dimethyl-4-(3-nitropropanoyl)piperazin-1-yl)-6-fluoro-8-methoxy-4-oxo-1,4-dihydroquinoline-3-carboxylic acid; 1-ethyl-6,8-difluoro-7-[3-methyl-4-(3-nitropropanoyl)piperazin-1-yl]-4-oxo-1,4-dihydroquinoline-3-carboxylic acid; 1-ethyl-6-fluoro-7-[4-(3-nitropropanoyl)piperazin-1-yl]-4-oxo-1,4-dihydroquinoline-3-carboxylic acid; 3-nitro-1-(4-phenylpiperazin-1-yl)propan-1-one; 3-nitro-1-[4-[3-(trifluoromethyl)phenyl]piperazin-1-yl]propan-1-one; 3-nitropropionic acid; N-(4-bromo-3-methylphenyl)-3-nitropropanamide; N-(4-bromophenyl)-3-nitropropanamide; N-(4-chlorophenyl)-3-nitropropanamide
IC50: 0.0001 mM for 1-cyclopropyl-7-(3,5-dimethyl-4-(3-nitropropanoyl)piperazin-1-yl)-6-fluoro-8-methoxy-4-oxo-1,4-dihydroquinoline-3-carboxylic acid (pH not specified in the publication, temperature not specified in the publication); 0.00012 mM for 1-cyclopropyl-6-fluoro-7-[4-(3-nitropropanoyl)piperazin-1-yl]-4-oxo-1,4-dihydroquinoline-3-carboxylic acid (pH not specified in the publication, temperature not specified in the publication); 0.0002 mM for 1-ethyl-6-fluoro-7-[4-(3-nitropropanoyl)piperazin-1-yl]-4-oxo-1,4-dihydroquinoline-3-carboxylic acid (pH not specified in the publication, temperature not specified in the publication); 0.00146 mM for 1-ethyl-6,8-difluoro-7-[3-methyl-4-(3-nitropropanoyl)piperazin-1-yl]-4-oxo-1,4-dihydroquinoline-3-carboxylic acid (pH not specified in the publication, temperature not specified in the publication); 0.0126 mM for 1-(4-ethylpiperazin-1-yl)-3-nitropropan-1-one (pH not specified in the publication, temperature not specified in the publication); 0.02132 mM for N-(4-chlorophenyl)-3-nitropropanamide (pH not specified in the publication, temperature not specified in the publication); 0.03018 mM for 3-nitro-1-[4-[3-(trifluoromethyl)phenyl]piperazin-1-yl]propan-1-one (pH not specified in the publication, temperature not specified in the publication); 0.03246 mM for N-(4-bromophenyl)-3-nitropropanamide (pH not specified in the publication, temperature not specified in the publication); 0.0368 mM for N-(4-bromo-3-methylphenyl)-3-nitropropanamide (pH not specified in the publication, temperature not specified in the publication); 0.04121 mM for 3-nitro-1-(4-phenylpiperazin-1-yl)propan-1-one (pH not specified in the publication, temperature not specified in the publication); 0.116 mM for 3-nitropropionic acid (pH not specified in the publication, temperature not specified in the publication)
Names used: isocitrate lyase

Cruz, A.H.; Brock, M.; Zambuzzi-Carvalho, P.F.; Santos-Silva, L.K.; Troian, R.F.; Goes, A.M.; Soares, C.M.; Pereira, M. Phosphorylation is the major mechanism regulating isocitrate lyase activity in Paracoccidioides brasiliensis yeast cells (2011), FEBS J., 278, 2318-2332.
Organisms: Paracoccidioides brasiliensis
Protein: Q5YLB6
Substrates and products: isocitrate -> glyoxylate + succinate
Specific activity: 3.85 µmol/min/mg (pH and temperature not specified in the publication)
Function: metabolism (glyoxylate cycle key enzyme)
Post-translational modification: phosphoprotein (inactivation by phosphorylation)
Subunits: x * 60000, SDS-PAGE
Molecular weight: 60000 Da (x * 60000, SDS-PAGE)
pI: 6.79 (predicted)
Cloning: a thioredoxin/His-tagged version expressed in Escherichia coli BL21(DE3)
Purification: immobilized metal ion affinity chromatography (Ni2+), tags removed
Names used: isocitrate lyase

Nunn, C.E.; Johnsen, U.; Schoenheit, P.; Fuhrer, T.; Sauer, U.; Hough, D.W.; Danson, M.J. Metabolism of pentose sugars in the hyperthermophilic archaea Sulfolobus solfataricus and Sulfolobus acidocaldarius (2010), J. Biol. Chem., 285, 33701-33709.
Organisms: Saccharolobus solfataricus, Saccharolobus solfataricus P2
Protein: aceA/icl (Q97YI8) [Saccharolobus solfataricus, Saccharolobus solfataricus P2]
Substrates and products: isocitrate -> succinate + glyoxylate [Saccharolobus solfataricus, Saccharolobus solfataricus P2]
KM: 0.96 mM for isocitrate (pH 7.5, 70°C, recombinant enzyme) [Saccharolobus solfataricus]
Source tissue: culture condition:xylose-grown cell [Saccharolobus solfataricus]
Subunits: homotetramer [Saccharolobus solfataricus]
Molecular weight: 190000 Da [Saccharolobus solfataricus]
pH optimum: 7.5 (assay at) [Saccharolobus solfataricus]
Temperature optimum: 70 °C (assay at) [Saccharolobus solfataricus]
Cloning: expression in Escherichia coli [Saccharolobus solfataricus]
Names used: SSO1333 [Saccharolobus solfataricus]

Nakazawa, M.; Nishimura, M.; Inoue, K.; Ueda, M.; Inui, H.; Nakano, Y.; Miyatake, K. Characterization of a bifunctional glyoxylate cycle enzyme, malate synthase/isocitrate lyase, of Euglena gracilis (2011), J. Eukaryot. Microbiol., 58, 128-133.
Organisms: Euglena gracilis
Protein: MS-ICL (Q8LPA6)
Substrates and products: isocitrate <=> succinate + glyoxylate
Activators (+): acetyl-CoA (increases the substrate binding affinities isocitrate and succinate, but had little effect on the affinity for glyoxylate)
KM: 0.96 mM for glyoxylate (D475N mutant protein, 0.15 mM acetyl-CoA, 10 mM succinate, pH 6.5, 30°C); 1.3 mM for glyoxylate (D475N mutant protein, 10 mM succinate, pH 6.5, 30°C); 6 mM for succinate (D475N mutant protein, 1.5 mM glyoxylate, sharply decreased with increasing acetyl-CoA concentration, pH 6.5, 30°C); 6.7 mM for isocitrate (when acetyl-CoA is present at concentrations higher than 5 mM, the Km value for isocitrate decreased by about one-third and the Vmax value increased about 2-fold, pH not specified in the publication, temperature not specified in the publication)
Variants: D475N (putative acetyl-CoA binding site of malate synthase, no malate synthase activity, but isocitrate lyase activity); truncated mutants: 13-573 (no isocitrate lyase activity, malate synthase activity), 566-1165 (no malate synthase activity), 20-573 (no isocitrate lyase activity, malate synthase activity), 38-573 (no isocitrate lyase activity), 20-1165 (isocitrate lyase activity and malate synthase activity), 38-1165; R187K (putative acetyl-CoA binding site of malate synthase, no malate synthase activity, but isocitrate lyase activity)
Subunits: homotetramer (4 * 131000, gel filtration, calculated subunit molecular mass)
Molecular weight: 131000 Da (4 * 131000, gel filtration, calculated subunit molecular mass); 530000 Da (gel filtration)
Cloning: His-tagged version (without signal peptide (amino acid residue 1-12)) expressed in Escherichia coli BL21(DE3)
Purification: anion exchange chromatography (DEAE), immobilized metal ion affinity chromatography (Ni2+), gel filtration
Names used: isocitrate lyase (activity of a bifunctional protein named glyoxylate cycle enzyme (malate synthase and isocitrate lyase activity))

Hagins, J.M.; Scoffield, J.A.; Suh, S.J.; Silo-Suh, L. Influence of RpoN on isocitrate lyase activity in Pseudomonas aeruginosa (2010), Microbiology, 156, 1201-1210.
Organisms: Pseudomonas aeruginosa
Function: metabolism (high activity in isolates from cystic fibrosis patients)
Expression: regulated by carbon sources
Cloning: lacZ fusion expressed Pseudomonas aeruginosa
Names used: isocitrate lyase

Beste, D.; Bonde, B.; Hawkins, N.; Ward, J.; Beale, M.; Noack, S.; Nöh, K.; Kruger, N.; Ratcliffe, R.; McFadden, J. 13C metabolic flux analysis identifies an unusual route for pyruvate dissimilation in mycobacteria which requires isocitrate lyase and carbon dioxide fixation (2011), PLoS Pathog., 7, e1002091.
Organisms: Mycobacterium tuberculosis, Mycobacterium tuberculosis H37Rv, Mycobacterium tuberculosis variant bovis
Function: physiological function (involved in a novel pathway for pyruvate dissimilation (GAS pathway: utilizes the glyoxylate shunt, anaplerotic fixation of carbon from CO2 and succinyl CoA synthetase for the generation of succinyl CoA)) [Mycobacterium tuberculosis, Mycobacterium tuberculosis variant bovis]
Names used: isocitrate lyase 1 [Mycobacterium tuberculosis, Mycobacterium tuberculosis variant bovis]; isocitrate lyase 2 [Mycobacterium tuberculosis variant bovis]

Maeda, T.; Wachi, M. 3' Untranslated region-dependent degradation of the aceA mRNA, encoding the glyoxylate cycle enzyme isocitrate lyase, by RNase E/G in Corynebacterium glutamicum (2012), Appl. Environ. Microbiol., 78, 8753-8761.
Organisms: Corynebacterium glutamicum, Corynebacterium glutamicum ATCC 31831
Protein: gene aceA [Corynebacterium glutamicum, Corynebacterium glutamicum ATCC 31831]
Inhibitors (-): degradation of the aceA mRNA, encoding the enzyme, by RNase E/G, that cleaves the aceA mRNA at a single-stranded AU-rich region in the 3' untranslated region. The level of aceA mRNA is approximately 3fold higher in the rneG knockout mutant strain compared to the wild-type strain [Corynebacterium glutamicum]
Function: metabolism (isocitrate lyase is a key enzyme in the glyoxylate cycle) [Corynebacterium glutamicum]
Expression: down-regulated (degradation of the aceA mRNA, encoding the enzyme, by RNase E/G, that cleaves the aceA mRNA at a single-stranded AU-rich region in the 3' untranslated region. The level of aceA mRNA is approximately 3fold higher in the rneG knockout mutant strain D2281 compared to the wild-type strain) [Corynebacterium glutamicum]
Cloning: gene aceA, quantitative real-time PCR expression analysis, cloning in Escherichia coli strain JM109, overproduction of ICL by the Corynebacterium glutamicum DELTArneG mutant, which is deficient in RNase E/G, with prolonged half-life of the aceAmRNA [Corynebacterium glutamicum]
Names used: ICL [Corynebacterium glutamicum]

Quartararo, C.E.; Hadi, T.; Cahill, S.M.; Blanchard, J.S. Solvent isotope-induced equilibrium perturbation for isocitrate lyase (2013), Biochemistry, 52, 9286-9293.
Organisms: Mycobacterium tuberculosis
Natural substrates and products: isocitrate <=> succinate + glyoxylate
Substrates and products: isocitrate <=> succinate + glyoxylate (isotopic analysis, solvent kinetic isotope effects in the direction of isocitrate cleavage arise from the initial deprotonation of the C2 hydroxyl group of isocitrate or the protonation of the aci-acid of the succinate product of the isocitrate aldolcleavage by a solvent-derived proton, equilibrium perturbation in D2O, NMR spectroscopy and mass spectrometry, modeling, overview. The final equilibrium isotopic composition of reactants in D2O reveals dideuterated succinate, protiated glyoxylate, and monodeuterated isocitrate, with the transient appearance and disappearance of monodeuterated succinate); succinate + glyoxylate <=> isocitrate
Metals and ions: Mg2+ (required)
KM: 0.045 mM for isocitrate (pH 7.5, 25°C, recombinant enzyme); 0.24 mM for succinate (pH 7.5, 25°C, recombinant enzyme); 0.4 mM for glyoxylate (pH 7.5, 25°C, recombinant enzyme)
kcat: 3.6 s-1 for succinate (pH 7.5, 25°C, recombinant enzyme); 3.6 s-1 for glyoxylate (pH 7.5, 25°C, recombinant enzyme); 5.2 s-1 for isocitrate (pH 7.5, 25°C, recombinant enzyme)
Function: metabolism (first enzyme of the glyoxylate shunt, which allows for the anaplerosis of citric acid cycle intermediates under nutrient limiting conditions)
pH optimum: 7.5 (assay at)
Temperature optimum: 25 °C (assay at)
Cloning: recombinant expression in Escherichia coli
Names used: ICL